Organism: Homo sapiens

Regulation collected from pathway and interaction resources:
FYN (Tyrosine-protein kinase Fyn) activates [this gene product] [BioGRID, HINT, HPRD, NetPath, PhosphoPoint, PhosphoSite, SPIKE, Wang, dbPTM, iPTMnet, phosphoELM; PMID 12171928, 10856234, 9195899, 11909961, 16461356, 16713569, 19690332]
LCK (Tyrosine-protein kinase Lck) acts on [this gene product] [HPRD, NetPath, PhosphoPoint, SPIKE, Wang; PMID 9195899]
LYN (Tyrosine-protein kinase Lyn) acts on [this gene product] [HPRD, NetPath, PhosphoPoint; PMID 9195899]
PTPRC (Receptor-type tyrosine-protein phosphatase C) activates [this gene product] [DEPOD, HPRD, HPRD-phos, Lit-BM-17, NetPath, SIGNOR, SPIKE, Wang; PMID 11909961]
SRC (Proto-oncogene tyrosine-protein kinase Src) acts on [this gene product] [HPRD, Li2012, NetPath, PhosphoPoint; PMID 9195899]
Signalling regulators without a cited paper, each activates [this gene product]: CDK1, CSNK1E, MAPK14 [Wang]
AR (Androgen receptor) regulates transcription of [this gene product] [HTRIdb; PMID 20610535]
FOXP3 (Forkhead box protein P3) regulates transcription of [this gene product] [HTRIdb; PMID 20554955]
Phosphorylation at Tyr219 by FYN [KEA, PhosphoSite, phosphoELM; PMID 11909961]
Dephosphorylation at Tyr232 by PTPRC [DEPOD, HPRD, SIGNOR; PMID 11909961]
Phosphorylation at Tyr232 by FYN [KEA, PhosphoSite, phosphoELM; PMID 11909961]; PTPRC [SIGNOR; PMID 11909961]
Phosphorylation at Tyr271 by FYN [dbPTM; PMID 19690332]
Phosphorylation at Tyr295 by FYN [PhosphoSite]
Phosphorylation at Tyr298 by FYN [PhosphoSite]
Binding partners, no direction known: FYB1 [DOMINO, HINT, HPRD, IntAct, Lit-BM-17, SPIKE; PMID 16461356, 9671755, 9748251, 19798671]; GRB2 [HPRD, NetPath, SPIKE, Wang; PMID 12171928]; PRAM1 [HuRI, IntAct; PMID 25416956, 31515488]; RASGRP1 [NetPath, SPIKE; PMID 17658605]

Intercellular roles and location: intracellular, plasma membrane
NetPath pathways: T Cell Receptor (TCR)

Target: SKAP1
Identifier: Q86WV1
Protein name: Src kinase-associated phosphoprotein 1